Curated chemical-gene interactions, Comparative Toxicogenomics Database
Organism: Mesocricetus auratus

The compound results in decreased expression of mRNA:
- FASN, HMGCR, HSD17B3, PPARGC1A, SIRT1, SREBF2 (PMID 37459939)
- ACOX1, CPT2, PPARA (PMID 24709573)
- CPT1A, CYP7A1, LDLR (PMID 23287313)

The compound results in increased expression of mRNA:
- FASN, ME1, SREBF1 (PMID 24709573)
- ABCA1, SCD (PMID 37459939)
- ABCB11, NR0B2 (PMID 32738331)
- DGAT1, DGAT2 (PMID 15736121)
- HMGCR (PMID 18166149)
- SREBF2 (PMID 24646949)

The compound results in decreased expression of protein:
- BCL2, HSD3B1, LDLR, LHB, MFN1, PPARGC1A, SIRT1, STAR (PMID 37459939)
- APOA1 (PMID 18166149)
- APOB (PMID 23287313)

The compound results in increased expression of protein:
- CD36, IL6 (PMID 32738331)
- APOB (PMID 18166149)
- GPT (PMID 37459939)
- INS (PMID 24759758)

The compound affects the expression of protein:
- BAX, FIS1 (PMID 37459939)

The compound affects the cleavage of protein:
- CASP3 (PMID 37459939)

The compound results in decreased activity of protein:
- CAT (PMID 23287313)

The compound results in increased activity of protein:
- HMGCR (PMID 18166149)

The compound results in increased phosphorylation of protein:
- NFKBIA (PMID 32738331)

Interactions in context:
- [Fructose co-treated with the compound co-treated with Cholesterol, Dietary] results in increased expression of ABCA1 mRNA (PMID 19509184)
- [Fructose co-treated with the compound co-treated with T0901317] results in increased expression of ABCA1 mRNA (PMID 19509184)
- LDLR protein affects the reaction [the compound results in increased expression of ABCA1 mRNA] (PMID 37459939)
- [Fructose co-treated with the compound co-treated with Cholesterol, Dietary] results in increased expression of ACADVL mRNA (PMID 19509184)
- zerumbone inhibits the reaction [the compound results in decreased expression of ACOX1 mRNA] (PMID 24709573)
- [Resveratrol analog co-treated with the compound] results in increased expression of ADIPOQ mRNA (PMID 24759758)
- Oligosaccharides inhibits the reaction [[Sucrose co-treated with the compound] results in increased expression of ALT protein] (PMID 31181236)
- [Sucrose co-treated with the compound] results in increased expression of ALT protein (PMID 31181236)
- Cajanus cajan extract inhibits the reaction [the compound results in decreased expression of APOA1 protein] (PMID 23287313)
- Fenofibrate inhibits the reaction [the compound results in decreased expression of APOA1 protein] (PMID 18166149)
- [Fructose co-treated with the compound co-treated with Cholesterol, Dietary] results in increased expression of APOA1 mRNA (PMID 19509184)
- gamma-sitosterol inhibits the reaction [the compound results in decreased expression of APOA1 protein] (PMID 23287313)
- Resveratrol inhibits the reaction [the compound results in decreased expression of APOA1 protein] (PMID 18166149)
- Cajanus cajan extract inhibits the reaction [the compound results in decreased expression of APOB protein] (PMID 23287313)
- Fenofibrate inhibits the reaction [the compound results in increased expression of APOB protein] (PMID 18166149)
- gamma-sitosterol inhibits the reaction [the compound results in decreased expression of APOB protein] (PMID 23287313)
- Resveratrol inhibits the reaction [the compound results in increased expression of APOB protein] (PMID 18166149)
- [Fructose co-treated with the compound co-treated with Cholesterol, Dietary] results in decreased expression of APOC3 mRNA (PMID 19509184)
- [Fructose co-treated with the compound co-treated with Cholesterol, Dietary] results in decreased expression of APOE mRNA (PMID 19509184)
- LDLR protein affects the reaction [the compound affects the expression of BAX protein] (PMID 37459939)
- LDLR protein affects the reaction [the compound results in decreased expression of BCL2 protein] (PMID 37459939)
- LDLR protein affects the reaction [the compound affects the cleavage of CASP3 protein] (PMID 37459939)
- Cajanus cajan extract inhibits the reaction [the compound results in decreased activity of CAT protein] (PMID 23287313)
- gamma-sitosterol inhibits the reaction [the compound results in decreased activity of CAT protein] (PMID 23287313)
- Bile Acids and Salts analog inhibits the reaction [the compound results in increased expression of CD36 protein] (PMID 32738331)
- Cajanus cajan extract inhibits the reaction [the compound results in decreased expression of CPT1A mRNA] (PMID 23287313)
- [the compound co-treated with Bile Acids and Salts analog] results in increased expression of CPT1A mRNA (PMID 32738331)
- [the compound co-treated with Bile Acids and Salts analog] results in increased expression of CPT1A protein (PMID 32738331)
- [Fructose co-treated with the compound co-treated with Cholesterol, Dietary] results in increased expression of CPT1A mRNA (PMID 19509184)
- zerumbone inhibits the reaction [the compound results in decreased expression of CPT1A mRNA] (PMID 24709573)
- [Bezafibrate co-treated with the compound] affects the expression of CPT1B mRNA (PMID 24759758)
- [Resveratrol analog co-treated with the compound] results in increased expression of CPT1B mRNA (PMID 24759758)
- zerumbone inhibits the reaction [the compound results in decreased expression of CPT2 mRNA] (PMID 24709573)
- Cajanus cajan extract inhibits the reaction [the compound results in decreased expression of CYP7A1 mRNA] (PMID 23287313)
- [Fructose co-treated with the compound co-treated with T0901317] results in increased expression of FASN mRNA (PMID 19509184)
- LDLR protein affects the reaction [the compound results in decreased expression of FASN mRNA] (PMID 37459939)
- zerumbone inhibits the reaction [the compound results in increased expression of FASN mRNA] (PMID 24709573)
- LDLR protein affects the reaction [the compound affects the expression of FIS1 protein] (PMID 37459939)
- [Fructose co-treated with the compound co-treated with Cholesterol, Dietary] results in increased expression of G6PD mRNA (PMID 19509184)
- LDLR protein affects the reaction [the compound results in increased expression of GPT protein] (PMID 37459939)
- [the compound co-treated with 5,7-dihydroxy-2-methyl-8-(4-(3-hydroxy-1-methyl)-piperidinyl)-4H-1-benzopyran-4-one] results in decreased expression of HMGCR mRNA (PMID 24646949)
- LDLR protein affects the reaction [the compound results in decreased expression of HMGCR mRNA] (PMID 37459939)
- Resveratrol inhibits the reaction [the compound results in increased activity of HMGCR protein] (PMID 18166149)
- Resveratrol inhibits the reaction [the compound results in increased expression of HMGCR mRNA] (PMID 18166149)
- zerumbone inhibits the reaction [the compound results in increased expression of HMGCR mRNA] (PMID 24709573)
- LDLR protein affects the reaction [the compound results in decreased expression of HSD17B3 mRNA] (PMID 37459939)
- LDLR protein affects the reaction [the compound results in decreased expression of HSD3B1 protein] (PMID 37459939)
- Bile Acids and Salts analog inhibits the reaction [the compound results in increased expression of IL6 protein] (PMID 32738331)
- Oligosaccharides inhibits the reaction [[Sucrose co-treated with the compound] results in decreased secretion of INS protein] (PMID 31181236)
- Resveratrol analog inhibits the reaction [the compound results in increased expression of INS protein] (PMID 24759758)
- [Sucrose co-treated with the compound] results in decreased secretion of INS protein (PMID 31181236)
- [Fructose co-treated with the compound co-treated with Cholesterol, Dietary] results in decreased phosphorylation of INSR protein (PMID 19509184)
- [Fructose co-treated with the compound co-treated with Cholesterol, Dietary] results in decreased expression of and results in decreased phosphorylation of IRS1 protein (PMID 19509184)
- [Fructose co-treated with the compound co-treated with Cholesterol, Dietary] results in decreased expression of and results in decreased phosphorylation of IRS2 protein (PMID 19509184)
- [Fructose co-treated with the compound co-treated with Cholesterol, Dietary] results in increased expression of LCAT mRNA (PMID 19509184)
- Cajanus cajan extract inhibits the reaction [the compound results in decreased expression of LDLR mRNA] (PMID 23287313)
- [the compound co-treated with 5,7-dihydroxy-2-methyl-8-(4-(3-hydroxy-1-methyl)-piperidinyl)-4H-1-benzopyran-4-one] results in decreased expression of LDLR mRNA (PMID 24646949)
- [Fructose co-treated with the compound co-treated with Cholesterol, Dietary] results in decreased expression of LDLR mRNA (PMID 19509184)
- gamma-sitosterol inhibits the reaction [the compound results in decreased expression of LDLR mRNA] (PMID 23287313)
- LDLR protein affects the reaction [the compound results in decreased expression of LDLR protein] (PMID 37459939)
- LDLR protein affects the reaction [the compound results in decreased expression of LHB protein] (PMID 37459939)
- LDLR protein affects the reaction [the compound results in decreased expression of MFN1 protein] (PMID 37459939)
- LDLR protein affects the reaction [the compound results in decreased expression of PPARGC1A protein] (PMID 37459939)
- LDLR protein affects the reaction [the compound results in decreased expression of SIRT1 protein] (PMID 37459939)
- LDLR protein affects the reaction [the compound results in decreased expression of SREBF2 mRNA] (PMID 37459939)
- LDLR protein affects the reaction [the compound results in decreased expression of STAR protein] (PMID 37459939)
- LDLR protein affects the reaction [the compound results in increased expression of SCD mRNA] (PMID 37459939)
- [Resveratrol analog co-treated with the compound] affects the expression of LPL mRNA (PMID 24759758)
- zerumbone inhibits the reaction [the compound results in increased expression of ME1 mRNA] (PMID 24709573)
- [Fructose co-treated with the compound co-treated with T0901317] results in increased expression of MLXIPL mRNA (PMID 19509184)
- [Fructose co-treated with the compound co-treated with Cholesterol, Dietary] results in decreased expression of MTTP mRNA (PMID 19509184)
- Bile Acids and Salts analog inhibits the reaction [the compound results in increased phosphorylation of NFKBIA protein] (PMID 32738331)
- [the compound co-treated with 5,7-dihydroxy-2-methyl-8-(4-(3-hydroxy-1-methyl)-piperidinyl)-4H-1-benzopyran-4-one] results in increased expression of NR1H3 mRNA (PMID 24646949)
- [Resveratrol analog co-treated with the compound] results in increased expression of PDK4 mRNA (PMID 24759758)
- [Fructose co-treated with the compound co-treated with Cholesterol, Dietary] results in decreased expression of PPARA protein (PMID 19509184)
- [Resveratrol analog co-treated with the compound] results in increased expression of PPARA mRNA (PMID 24759758)
- zerumbone inhibits the reaction [the compound results in decreased expression of PPARA mRNA] (PMID 24709573)
- [Bezafibrate co-treated with the compound] results in increased expression of PPARG mRNA (PMID 24759758)
- [Resveratrol analog co-treated with the compound] results in increased expression of PPARG mRNA (PMID 24759758)
- [Fructose co-treated with the compound co-treated with Cholesterol, Dietary] results in increased expression of PPARGC1A mRNA (PMID 19509184)
- [Fructose co-treated with the compound co-treated with Cholesterol, Dietary] results in increased expression of PTPN1 protein (PMID 19509184)
- [Fructose co-treated with the compound co-treated with Cholesterol, Dietary] results in increased expression of SCARB1 mRNA (PMID 19509184)
- [Fructose co-treated with the compound co-treated with Cholesterol, Dietary] results in increased expression of SCD1 mRNA (PMID 19509184)
- [Fructose co-treated with the compound co-treated with Cholesterol, Dietary] results in increased expression of SCD1 protein (PMID 19509184)
- [Fructose co-treated with the compound co-treated with T0901317] results in increased expression of SCD1 mRNA (PMID 19509184)
- [Resveratrol analog co-treated with the compound] results in increased expression of SIRT1 mRNA (PMID 24759758)
- [Bezafibrate co-treated with the compound] results in increased expression of SLC2A4 mRNA (PMID 24759758)
- [Resveratrol analog co-treated with the compound] results in increased expression of SLC2A4 mRNA (PMID 24759758)
- [Fructose co-treated with the compound co-treated with Cholesterol, Dietary] results in increased expression of SREBF1 mRNA (PMID 19509184)
- [Fructose co-treated with the compound co-treated with T0901317] results in increased expression of SREBF1 mRNA (PMID 19509184)
- zerumbone inhibits the reaction [the compound results in increased expression of SREBF1 mRNA] (PMID 24709573)
- 5,7-dihydroxy-2-methyl-8-(4-(3-hydroxy-1-methyl)-piperidinyl)-4H-1-benzopyran-4-one inhibits the reaction [the compound results in increased expression of SREBF2 mRNA] (PMID 24646949)
- [Fructose co-treated with the compound co-treated with Cholesterol, Dietary] results in decreased expression of SREBF2 mRNA (PMID 19509184)
- zerumbone inhibits the reaction [the compound results in increased expression of SREBF2 mRNA] (PMID 24709573)
- [Resveratrol analog co-treated with the compound] results in increased expression of UCP2 mRNA (PMID 24759758)

Effects on cell and tissue processes:
- Bile Acids and Salts analog inhibits the reaction [[the compound results in increased negative regulation of protein phosphorylation] which results in decreased acetyl-CoA carboxylase activity], in Liver (PMID 32738331)
- [the compound results in increased negative regulation of protein phosphorylation] which results in decreased acetyl-CoA carboxylase activity, in Liver (PMID 32738331)
- Bile Acids and Salts analog inhibits the reaction [[the compound results in increased negative regulation of protein phosphorylation] which results in decreased AMP-activated protein kinase activity], in Liver (PMID 32738331)
- [the compound results in increased negative regulation of protein phosphorylation] which results in decreased AMP-activated protein kinase activity, in Liver (PMID 32738331)
- [the compound co-treated with obeticholic acid] results in increased bilirubin transport, in Serum (PMID 32738331)
- [[the compound co-treated with obeticholic acid] results in increased bilirubin transport] which results in increased abundance of Bilirubin, in Serum (PMID 32738331)
- the compound results in increased cholesterol biosynthetic process, in Serum (PMID 24759758)
- Oligosaccharides inhibits the reaction [[Sucrose co-treated with the compound] results in increased cholesterol biosynthetic process], in Serum (PMID 31181236)
- Resveratrol analog inhibits the reaction [the compound results in increased cholesterol biosynthetic process], in Serum (PMID 24759758)
- [Sucrose co-treated with the compound] results in increased cholesterol biosynthetic process, in Serum (PMID 31181236)
- Bile Acids and Salts analog inhibits the reaction [the compound results in decreased cholesterol homeostasis], in Serum (PMID 32738331)
- Bile Acids and Salts analog inhibits the reaction [[the compound results in decreased cholesterol homeostasis] which results in increased abundance of Cholesterol], in Serum (PMID 32738331)
- the compound affects cholesterol homeostasis, in Plasma (PMID 24342243)
- the compound results in decreased cholesterol homeostasis, in Liver (PMID 32738331)
- the compound results in decreased cholesterol homeostasis, in Serum (PMID 32738331)
- [the compound results in decreased cholesterol homeostasis] which results in increased abundance of Cholesterol, in Liver (PMID 32738331)
- [the compound results in decreased cholesterol homeostasis] which results in increased abundance of Cholesterol, in Serum (PMID 32738331)
- Plant Extracts inhibits the reaction [the compound affects cholesterol homeostasis], in Plasma (PMID 24342243)
- [Cholesterol, Dietary co-treated with the compound] affects cholesterol metabolic process, in Plasma (PMID 20974698)
- [[Cholesterol, Dietary co-treated with the compound] affects cholesterol metabolic process] which results in increased abundance of Cholesterol, in Plasma (PMID 20974698)
- the compound affects cholesterol metabolic process, in Serum (PMID 37459939)
- the compound affects cholesterol metabolic process, in Testis (PMID 37459939)
- [the compound affects cholesterol metabolic process] which results in increased abundance of Cholesterol, in Serum (PMID 37459939)
- [the compound affects cholesterol metabolic process] which results in increased abundance of Cholesterol, in Testis (PMID 37459939)
- [the compound affects cholesterol metabolic process] which results in increased abundance of Cholesterol, HDL, in Serum (PMID 37459939)
- [the compound affects cholesterol metabolic process] which results in increased abundance of Cholesterol, LDL, in Serum (PMID 37459939)
- diethyl 2-((3-dimethylcarbamoyl-4-((4'-trifluoromethylbiphenyl-2-carbonyl)amino)phenyl)acetyloxymethyl)-2-phenylmalonate inhibits the reaction [[[Cholesterol, Dietary co-treated with the compound] affects cholesterol metabolic process] which results in increased abundance of Cholesterol], in Plasma (PMID 20974698)
- LDLR protein affects the reaction [[the compound affects cholesterol metabolic process] which results in increased abundance of Cholesterol], in Testis (PMID 37459939)
- LDLR protein affects the reaction [[the compound affects cholesterol metabolic process] which results in increased abundance of Cholesterol, HDL], in Serum (PMID 37459939)
- LDLR protein affects the reaction [[the compound affects cholesterol metabolic process] which results in increased abundance of Cholesterol, LDL], in Serum (PMID 37459939)
- the compound affects fatty acid homeostasis, in Plasma (PMID 24342243)
- Plant Extracts inhibits the reaction [the compound affects fatty acid homeostasis], in Plasma (PMID 24342243)
- Oligosaccharides inhibits the reaction [[Sucrose co-treated with the compound] results in increased lipid biosynthetic process], in Liver (PMID 31181236)
- [Sucrose co-treated with the compound] results in increased lipid biosynthetic process, in Liver (PMID 31181236)
- the compound results in increased lipid droplet formation, in Leydig Cells (PMID 37459939)
- the compound results in increased lipid droplet formation, in Sertoli Cells (PMID 37459939)
- the compound affects lipid homeostasis, in Liver (PMID 24342243)
- Plant Extracts inhibits the reaction [the compound affects lipid homeostasis], in Liver (PMID 24342243)
- the compound affects male gonad development, in Seminiferous Tubules (PMID 37459939)
- the compound affects male gonad development, in Testis (PMID 37459939)
- LDLR protein affects the reaction [the compound affects male gonad development], in Seminiferous Tubules (PMID 37459939)
- LDLR protein affects the reaction [the compound affects male gonad development], in Testis (PMID 37459939)
- Bile Acids and Salts analog inhibits the reaction [the compound results in increased negative regulation of protein phosphorylation], in Liver (PMID 32738331)
- the compound results in increased negative regulation of protein phosphorylation, in Liver (PMID 32738331)
- the compound affects response to insulin (PMID 24342243)
- Plant Extracts inhibits the reaction [the compound affects response to insulin] (PMID 24342243)
- the compound results in decreased Sertoli cell proliferation, in Sertoli Cells (PMID 37459939)
- LDLR protein affects the reaction [the compound results in decreased Sertoli cell proliferation], in Sertoli Cells (PMID 37459939)
- the compound affects spermatogenesis, in Epididymis (PMID 37459939)
- LDLR protein affects the reaction [the compound affects spermatogenesis], in Epididymis (PMID 37459939)
- the compound affects testosterone biosynthetic process, in Serum (PMID 37459939)
- [the compound affects testosterone biosynthetic process] which results in decreased abundance of Testosterone, in Serum (PMID 37459939)
- LDLR protein affects the reaction [[the compound affects testosterone biosynthetic process] which results in decreased abundance of Testosterone], in Serum (PMID 37459939)
- the compound results in increased triglyceride biosynthetic process, in Serum (PMID 24759758)
- Oligosaccharides inhibits the reaction [[Sucrose co-treated with the compound] results in increased triglyceride biosynthetic process], in Serum (PMID 31181236)
- Resveratrol analog inhibits the reaction [the compound results in increased triglyceride biosynthetic process], in Serum (PMID 24759758)
- [Sucrose co-treated with the compound] results in increased triglyceride biosynthetic process, in Serum (PMID 31181236)
- Bile Acids and Salts analog inhibits the reaction [the compound results in decreased triglyceride homeostasis], in Liver (PMID 32738331)
- Bile Acids and Salts analog inhibits the reaction [the compound results in decreased triglyceride homeostasis], in Serum (PMID 32738331)
- Bile Acids and Salts analog inhibits the reaction [[the compound results in decreased triglyceride homeostasis] which results in increased abundance of Triglycerides], in Liver (PMID 32738331)
- Bile Acids and Salts analog inhibits the reaction [[the compound results in decreased triglyceride homeostasis] which results in increased abundance of Triglycerides], in Serum (PMID 32738331)
- the compound affects triglyceride homeostasis, in Plasma (PMID 24342243)
- the compound results in decreased triglyceride homeostasis, in Liver (PMID 32738331)
- the compound results in decreased triglyceride homeostasis, in Serum (PMID 32738331)
- [the compound results in decreased triglyceride homeostasis] which results in increased abundance of Triglycerides, in Liver (PMID 32738331)
- [the compound results in decreased triglyceride homeostasis] which results in increased abundance of Triglycerides, in Serum (PMID 32738331)
- obeticholic acid inhibits the reaction [the compound results in decreased triglyceride homeostasis], in Liver (PMID 32738331)
- obeticholic acid inhibits the reaction [the compound results in decreased triglyceride homeostasis], in Serum (PMID 32738331)
- obeticholic acid inhibits the reaction [[the compound results in decreased triglyceride homeostasis] which results in increased abundance of Triglycerides], in Liver (PMID 32738331)
- obeticholic acid inhibits the reaction [[the compound results in decreased triglyceride homeostasis] which results in increased abundance of Triglycerides], in Serum (PMID 32738331)
- Plant Extracts inhibits the reaction [the compound affects triglyceride homeostasis], in Plasma (PMID 24342243)
- [Cholesterol, Dietary co-treated with the compound] affects triglyceride metabolic process, in Plasma (PMID 20974698)
- [Cholesterol, Dietary co-treated with the compound] affects triglyceride metabolic process, in Liver (PMID 20974698)
- [[Cholesterol, Dietary co-treated with the compound] affects triglyceride metabolic process] which results in increased abundance of Triglycerides, in Plasma (PMID 20974698)
- [[Cholesterol, Dietary co-treated with the compound] affects triglyceride metabolic process] which results in increased abundance of Triglycerides, in Liver (PMID 20974698)
- the compound affects triglyceride metabolic process, in Serum (PMID 37459939)
- the compound affects triglyceride metabolic process, in Testis (PMID 37459939)
- [the compound affects triglyceride metabolic process] which results in increased abundance of Triglycerides, in Serum (PMID 37459939)
- [the compound affects triglyceride metabolic process] which results in increased abundance of Triglycerides, in Testis (PMID 37459939)
- diethyl 2-((3-dimethylcarbamoyl-4-((4'-trifluoromethylbiphenyl-2-carbonyl)amino)phenyl)acetyloxymethyl)-2-phenylmalonate inhibits the reaction [[[Cholesterol, Dietary co-treated with the compound] affects triglyceride metabolic process] which results in increased abundance of Triglycerides], in Liver (PMID 20974698)
- LDLR protein affects the reaction [[the compound affects triglyceride metabolic process] which results in increased abundance of Triglycerides], in Serum (PMID 37459939)
- LDLR protein affects the reaction [[the compound affects triglyceride metabolic process] which results in increased abundance of Triglycerides], in Testis (PMID 37459939)

Compound: Dietary Fats (MeSH D004041)
